MNXR110469: S-adenosyl-L-methionine:tetracenomycin-E O-methyltransferase

Reaction: S-adenosyl-L-homocysteine (MNXM1102167) + H(+) (MNXM1) + tetracenomycin A2 (MNXM5942) = S-adenosyl-L-methionine (MNXM1363767) + tetracenomycin E (MNXM7796)
Mass and charge balanced.
Compounds:
- S-adenosyl-L-homocysteine (MNXM1102167; chebi:57856), C14H20N6O5S, charge 0, SMILES NC1=NC=NC2=C1N=CN2[C@@H]1O[C@H](CSCC[C@H]([NH3+])C(=O)[O-])[C@@H](O)[C@H]1O
- H(+) (MNXM1; mnx:PROTON), H, charge 1, SMILES [H+]
- tetracenomycin A2 (MNXM5942; chebi:32197), C23H18O8, charge 0, SMILES COC(=O)C1=C(OC)C=C2C=C3C(=O)C4=C(C(=O)C3=C(O)C2=C1C)C(O)=CC(OC)=C4
- S-adenosyl-L-methionine (MNXM1363767; chebi:59789), C15H23N6O5S, charge 1, SMILES C[S+](CC[C@H]([NH3+])C(=O)[O-])C[C@H]1O[C@@H](N2C=NC3=C2N=CN=C3N)[C@H](O)[C@@H]1O
- tetracenomycin E (MNXM7796; chebi:32204), C22H16O8, charge 0, SMILES COC1=CC2=C(C(=O)C3=C(O)C4=C(C)C(C(=O)O)=C(OC)C=C4C=C3C2=O)C(O)=C1
EC numbers: 2.1.1; 2.1.1.-

The same reaction in each source database:
- KEGG R06703 (S-adenosyl-L-methionine:tetracenomycin-E O-methyltransferase): Tetracenomycin E + S-Adenosyl-L-methionine <=> Tetracenomycin A2 + S-Adenosyl-L-homocysteine
- MetaCyc RXN-15436 (tcmP): S-adenosyl-L-methionine + tetracenomycin E => tetracenomycin A2 + S-adenosyl-L-homocysteine
- ModelSEED rxn39762 (S-adenosyl-L-methionine:tetracenomycin-E O-methyltransferase; tcmP): S-Adenosyl-L-methionine + Tetracenomycin E = S-Adenosyl-homocysteine + Tetracenomycin A2
